EC 3.2.1.147: thioglucosidase (BRENDA) (part 8 of 9)
Reaction: A thioglucoside + H2O = a sugar + a thiol

pH range:
- 2.5-12 (isozymes TGG4 and TGG5 are active at pH 2.5, and TGG4 shows a broad optimum at pH 5.5-10.5, while TGG5 peaks at pH 5.5 and than loses activity at pH 6.5 and 8.5, both show 50% of maximal activity at pH 11.5); Arabidopsis thaliana [Andersson 2009]
- 3-10.7 (activity range, profile overview); Lepidium latifolium [Bhat 2015]
- 3-8 (pH 3.0: about 45% of maximal activity, pH 8.0: about 55% of maximal activity); Lepidium sativum [Iori 1996]
- 3-9 (pH 3.0: about 60% of maximal activity, pH 9.0: 80-90% of maximal activity); Brassica oleracea [Yen 1993]
- 4-7 (about 35% of maximal activity of enzyme form Cc and Cb, about 45% of maximal activity of enzyme form Ca at pH 4.0 and at pH 7.0); Brassica napus [Bones 1989]
- 4-7.5 (high activity); Brassica napus [Bhat 2019]
- 4-9 (pH 4.0: about 45% of maximal activity, pH 9.0: about 40% of maximal activity); Eutrema japonicum [Ohtsuru 1979a]
- 4.2-10 (pH 4.2: about 40% of maximal activity, pH 10.0: about 55% of maximal activity); Aspergillus sydowii [Ohtsuru 1969a]
- 4.5-12 (isozyme TGG1, inactive below pH 4.5, rather unaffected by differences in pH above 5.5); Arabidopsis thaliana [Andersson 2009]
- 4.5-7 (pH 4.5: about 40% of maximal activity, pH 7.0: about 70% of maximal activity); Brassica rapa [El-Sayed 1994]
- 4.5-7.5 (pH 4.5: about 75% of maximal activity, pH 7.5: about 85% of maximal activity, at 37°C, hydrolysis of epi-progoitrin); Crambe hispanica subsp. abyssinica [Finiguerra 2001]
- 4.5-9 (pH 4.5: about 55% of maximal activity, pH 9.0: about 80% of maximal activity, recombinant enzyme); Brassica napus [Chen 1999]
- 5-10 (activity range); Arabidopsis thaliana [Zhou 2012]
- 5-10 (pH 5.0: about 70% of maximal activity, pH 10: about 40% of maximal activity, hydrolysis of progoitrin); Crambe hispanica subsp. abyssinica [Bernardi 2003]
- 5-11 (CpTGG2 is active in broad pH range, almost inactive below pH 3.0 and above pH 13.0); Carica papaya [Wang 2009]
- 5-7.5 (about 35% of maximal activity at pH 5.0 and at pH 7.5); Aspergillus niger [Ohtsuru 1973a]
- 5-8 (high activity); Brassica napus [Bhat 2019]
- 5-8.5 (pH 5.0: about 40% of maximal activity, pH 8.5: about 45% of maximal activity, hydrolysis of epiprogoitrin); Crambe hispanica subsp. abyssinica [Bernardi 2003]
- 5.2-6.5 (pH 5.2: about 50% of maximal activity, pH 6.0-6.5: optimum); Raphanus sativus [Jwanny 1995]
- 5.2-8 (pH 5.2: about 45% of maximal activity, pH 8.0: about 60% of maximal activity); Brassica napus [Haertel 2002]
- 5.2-8.5 (pH 5.2: about 75% of maximal activity, pH 9.5: about 55% of maximal activity, at 37°C, hydrolysis of sinigrin); Crambe hispanica subsp. abyssinica [Finiguerra 2001]
- 5.5-7.5 (pH 5.5: about 40% of maximal activity, pH 7.5: about 60% of maximal activity); Enterobacter cloacae [Tani 1974a]
- 5.5-9 (more than 60% of maximum activity around pH 5.5 and 9.0); Carica papaya [Nong 2010]
- 6-7.2 (activity in presence of ascorbic acid is greater in sodium phosphate buffer than in citric acid /Na2HPO4 buffer); Brassica napus [Henderson 1972]

Temperature optimum:
- 22 °C (assay at room temperature); Brassica oleracea var. gemmifera, Sinapis alba, Moringa oleifera, Brassica oleracea var. italica, Raphanus sativus [Wang 2018, Wade 2015b]
- 25 °C (assay at); Sinapis alba, Brassica nigra, Brassica juncea var. juncea [Okunade 2015]
- 25-40 °C (assay at); Brassica oleracea [Dosz 2014]
- 28 °C; Armoracia rusticana [Loebers 2014]
- 30 °C (at atmospheric pressure. Application of low pressure (50 to 100 MPa) slightly enhances the activity while at higher pressure (300 MPa), the activity is largely reduced); Brassica oleracea [Ludikhuyze 2000]
- 34 °C; Aspergillus niger [Ohtsuru 1973a]
- 35 °C (in presence of L-ascorbic acid); Brassica juncea [Ohtsuru 1979b]
- 36-60 °C (recombinant enzyme); Brassica napus [Chen 1999]
- 37 °C; Eutrema japonicum, Raphanus sativus, Brassica rapa [Ohtsuru 1979a, Jwanny 1995, El-Sayed 1994, Bhat 2019]
- 37 °C (assay at); Eutrema halophilum, Raphanus sativus, Brassica oleracea var. italica, Brassica oleracea [Pang 2009, Lim 2015, Roman 2018, Wang 2015]
- 37 °C (at 37°C, hydrolysis of epi-progoitrin); Crambe hispanica subsp. abyssinica [Finiguerra 2001]
- 37 °C (substrate epigoitrin); Crambe hispanica subsp. abyssinica [Bhat 2019]
- 37-45 °C; Armoracia rusticana [Bhat 2019]
- 40 °C; Carica papaya, Brassica oleracea, Brevicoryne brassicae, Brassica oleracea var. italica [Wang 2009, Nong 2010, Mahn 2014, Bhat 2019]
- 40 °C (hydrolysis of sinigrin); Brevicoryne brassicae [Pontoppidan 2001]
- 40 °C (isozyme CpTGG1); Carica papaya [Bhat 2019]
- 40 °C (isozyme CpTGG2); Carica papaya [Bhat 2019]
- 40 °C (isozyme TGG1); Arabidopsis thaliana [Andersson 2009]
- 50 °C; Arabidopsis thaliana, Lepidium latifolium [Zhou 2012, Bhat 2019, Bhat 2015]
- 50 °C (at 37°C, hydrolysis of sinigrin); Crambe hispanica subsp. abyssinica [Finiguerra 2001]
- 50 °C (substrate sinigrin); Crambe hispanica subsp. abyssinica [Bhat 2019]
- 55 °C; Brassica napus [Bhat 2019]
- 55 °C (in absence of L-ascorbic acid); Brassica juncea [Ohtsuru 1979b]
- 60 °C; Brassica napus, Sinapis alba, Arabidopsis thaliana [Bones 1996, Bhat 2019]
- 60 °C (isoenzyme RA, RB, RC and RD); Brassica napus [Bjoerkman 1973]
- 60 °C (isoenzyme SA, SB and SC); Sinapis alba [Bjoerkman 1973]
- 70 °C; Brassica napus, Arabidopsis thaliana [Bones 1989, Bhat 2019]

Temperature range:
- 10-90 °C (CpTGG2 is active in broad temperature range, peaks at 40°C, gradually decreases between 40°C and 90°C, and shows 13% residual activity at 80°C and 1% at 90°C); Carica papaya [Wang 2009]
- 20-60 °C (isozyme TGG1, 65% of maximal activity at 20°C, progressive increase that peaks at 40°C, high activity at 50°C, inactivation above 60°C); Arabidopsis thaliana [Andersson 2009]
- 20-65 °C (20°C: about 70% of maximal activity, 65°C: about 65% of maximal activity at 37°C, hydrolysis of sinigrin); Crambe hispanica subsp. abyssinica [Finiguerra 2001]
- 20-65 °C (20°C: about 75% of maximal activity, 65°C: about 60% of maximal activity, at 37°C, hydrolysis of epi-progoitrin); Crambe hispanica subsp. abyssinica [Finiguerra 2001]
- 20-65 °C (20°C: about 85% of maximal activity, 65°C: about 45% of maximal activity, recombinant enzyme); Brassica napus [Chen 1999]
- 20-80 °C (20% of maximal activity at 20°C, progressive increase that peaks at 70°C, 30% of maximal activity at 80°C); Arabidopsis thaliana [Andersson 2009]
- 20-90 °C (20% of maximal activity at 20°C, progressive increase that peaks at 60°C, 5% of maximal activity at 90°C); Arabidopsis thaliana [Andersson 2009]
- 25-50 °C (about 45% of maximal activity at 25°C and at 50°C, in presence of 1 mM ascorbic acid); Brassica juncea [Ohtsuru 1979b]
- 30-50 °C (about 40% of maximal activity at 30°C and at 50°C); Eutrema japonicum [Ohtsuru 1979a]
- 30-60 °C (highest activity at 30°C within this range); Brassica oleracea var. gemmifera [Wang 2018]
- 30-70 °C (30°C, about 60% of maximal activity of the enzyme from white cabbage, about 45% of maximal activity of the enzyme from red cabbage, 70°C: about 75% of maximal activity of the enzyme from red cabbage, about 50% of maximal activity of the enzyme from white cabbage); Brassica oleracea [Yen 1993]
- 37-58 °C (70% of maximal activity between 37°C and 58°C); Arabidopsis thaliana [Zhou 2012]
- 4-90 °C (activity range, profile overview. Over 50% of maximal activity at 30-60°C); Lepidium latifolium [Bhat 2015]
- 40-70 °C (the water contents vary from fresh broccoli with 90% water content to almost complete dry broccoli with 10% water content. The water content values are related to the aw values (partial vapor pressure of water in a substance divided by the standard state partial vapor pressure of water) in a non-linear relationship that is the moisture isotherm curve. Highest activity at 70°C with 31% water content, overview); Brassica oleracea [Oliviero 2014]
- 40-80 °C (40°C: about 55% of maximal activity of enzyme form Ca, about 50% of maximal activity of enzyme form Cb, about 60% of maximal activity of enzyme form Cc, 80°C: about 55% of maximal activity of enzyme form Ca, about 60% of maximal activity of enzyme form Cb, about 60% of maximal activity of enzyme form Cc); Brassica napus [Bones 1989]
- 50-70 °C (the activity of free and immobilized enzyme forms increases with temperature up to 50-60°C. Beyond this value range it decreases to about 75% of the maximal activity at 70°C); Sinapis alba [Braschi 2011]

pI:
- 4.7-4.9; Lepidium sativum [Bhat 2019]
- 4.8-5.6 (enzyme complex is formed by isoenzymes with isoelectric points between 4.8 and 5.6); Brassica napus, Brassica oleracea, Sinapis alba, Brassica carinata [Bellostas 2007]
- 4.9; Brevicoryne brassicae [Bhat 2019]
- 4.9 (isoelectric focusing, pH-range 3-9); Brevicoryne brassicae [Pontoppidan 2001]
- 4.95 (isoelectric focusing, pH-range 2.5-6.5); Brevicoryne brassicae [Jones 2001]
- 5.7; Brassica napus [Bhat 2019]
- 6.2; Brassica napus [Bhat 2019]
- 6.35 (TGG2 sequence calculation); Carica papaya [Wang 2009]

pH stability:
- 10 (5°C, 41 h, about 25% loss of activity); Eutrema japonicum [Ohtsuru 1979a]
- 11 (5°C, 41 h, about 30% loss of activity); Eutrema japonicum [Ohtsuru 1979a]
- 4 (5°C, 41 h, about 60% loss of activity); Eutrema japonicum [Ohtsuru 1979a]
- 4.8-10.3 (the purified recombinant enzyme TGG1 retains more than 50% of their maximal activity in buffers with pH values ranging from 4.8 to 10.3); Arabidopsis thaliana [Zhou 2012]
- 4.8-11 (the purified recombinant enzyme TGG1 retains more than 50% of their maximal activity in buffers with pH values ranging from 4.8 to 11.0); Arabidopsis thaliana [Zhou 2012]
- 5-7 (below 40°C, 24 h, stable); Enterobacter cloacae [Tani 1974a]
- 5.5-8.5 (below 45°C, stable); Aspergillus sydowii [Ohtsuru 1969a]
- 5.5-8.5 (maximal activity is maintained in a large pH interval ranging from 5.5 to 8.5. At lower pH values, free and immobilized myrosinase forms show a strong activity loss, at pH 5.0 it is about 50% of the maximal activity, whereas it is almost absent at pH 4.5); Sinapis alba [Braschi 2011]
- 6 (5°C, 41 h, about 10% loss of activity); Eutrema japonicum [Ohtsuru 1979a]
- 6 (maximal stability); Brassica napus, Sinapis alba [Bjoerkman 1973]
- 6-11 (37°C, 30 min, stable); Crambe hispanica subsp. abyssinica [Bernardi 2003]
- 6-9 (30°C, 1 h, stable); Brassica oleracea [Yen 1993]
- 7 (5°C, 24 h, about 20% loss of activity); Aspergillus niger [Ohtsuru 1973a]
- 7 (5°C, 41 h, stable); Eutrema japonicum [Ohtsuru 1979a]
- 7.6-8 (5°C, 24 h, stable); Aspergillus niger [Ohtsuru 1973a]
- 9 (5°C, 24 h, about 55% loss of activity); Aspergillus niger [Ohtsuru 1973a]

Thermal stability:
- low pressure retards thermal inactivation; Brassica oleracea var. italica [Bhat 2019]
- study on kinetics of thermal enzyme inactivation in broccoli juice at elevated pressure for optimization of health effects. Pressure has an antagonistic effect on thermal inactivation at 50°C and above. Isothiocyanates formed by enzyme are relatively thermolabile and pressure stable; Brassica oleracea [Van Eylen 2007]
- the isozymes are rather thermostable; Arabidopsis thaliana [Andersson 2009]
- 30 °C (60 min, 24% loss of activity); Brassica rapa [El-Sayed 1994]
- 30 °C (90 min, stable); Raphanus sativus [Jwanny 1995]
- 30 °C (myrosinase of the mutant strain NR463U4 retains activity 3.5times longer than wild-type enzyme); Aspergillus sp. [Butrindr 2004]
- 30 °C (pH 6.8, 30 min, stable); Enterobacter cloacae [Tani 1974a]
- 30 °C (pH 7.0, 20 min, stable); Eutrema japonicum [Ohtsuru 1979a]
- 30 °C (pH 7.8, 20 min, stable); Aspergillus niger [Ohtsuru 1973a]
- 30-80 °C (the extent of enzyme inactivation increases with pressure (600-800 MPa) and temperature (30-70°C) for all the mustard seeds. At combinations of lower pressures (200-400 MPa) and high temperatures (60-80°C), there is less inactivation. For example, application of 300 MPa and 70°C for 10 min retains 20%, 80% and 65% activity in yellow, black and brown mustard, respectively, whereas the corresponding activity retentions when applying only heat (70°C, 10 min) are 0%, 59% and 35%. Thus, application of moderate pressures (200-400 MPa) can potentially be used to retain myrosinase activity needed for subsequent glucosinolate hydrolysis); Sinapis alba, Brassica nigra, Brassica juncea var. juncea [Okunade 2015]
- 35 °C (pH 7.8, 20 min, about 40% loss of activity); Aspergillus niger [Ohtsuru 1973a]
- 4-55 °C (purified recombinant enzyme TGG1, retains over 70% activity at temperatures between 4°C and 55°C for 30 min); Arabidopsis thaliana [Zhou 2012]
- 4-55 °C (purified recombinant enzyme TGG2, retains over 70% activity at temperatures between 4°C and 55°C for 30 min); Arabidopsis thaliana [Zhou 2012]
- 40 °C; Raphanus sativus [Yen 1993]
- 40 °C (30 min, 30 min, 5% loss of activity of the enzyme from red cabbage, 15% loss of activity of the enzyme from white cabbage); Brassica oleracea [Yen 1993]
- 40 °C (45 min, 18% loss of activity); Raphanus sativus [Jwanny 1995]
- 40 °C (pH 6.8, 30 min, about 20% loss of activity); Enterobacter cloacae [Tani 1974a]
- 40 °C (pH 7.0, 15 min, stable); Aspergillus sydowii [Ohtsuru 1969a]
- 40 °C (pH 7.0, 20 min, about 25% loss of activity); Eutrema japonicum [Ohtsuru 1979a]
- 40 °C (pH 7.8, 20 min, complete inactivation); Aspergillus niger [Ohtsuru 1973a]
- 40-70 °C (enzyme inactivation rate estimated by using the first-order inactivation model. A reversible step in MYR inactivation is excluded); Brassica oleracea [Oliviero 2014]
- 50 °C (30 min, stable); Brassica oleracea [Yen 1993]
- 50 °C (pH 6.8, 30 min, about 50% loss of activity); Enterobacter cloacae [Tani 1974a]
- 50 °C (pH 7.0, 15 min, complete loss of activity); Aspergillus sydowii [Ohtsuru 1969a]
- 50 °C (pH 7.0, 20 min, about 60% loss of activity); Eutrema japonicum [Ohtsuru 1979a]
- 60 °C (10 min, 20% activity remaining at normal pressure); Sinapis alba [Okunade 2015]
- 60 °C (30 min, enzyme from red cabbage is stable, enzyme from white cabbage loses about 60% of its activity); Brassica oleracea [Yen 1993]
- 60 °C (pH 6.8, 30 min, about 90% loss of activity); Enterobacter cloacae [Tani 1974a]
- 70 °C (10 min, no activity remaining at normal pressure, 20% activity at 300 MPa); Sinapis alba [Okunade 2015]
- 70 °C (30 min, 90% loss of activity); Brassica oleracea [Yen 1993]
- 70 °C (pH 7.0, 20 min, about 80% loss of activity); Eutrema japonicum [Ohtsuru 1979a]
- 70-80 °C (10 min, 35% activity remaining at normal pressure, 65% activity at 300 MPa, inactivation at 80°C); Brassica juncea var. juncea [Okunade 2015]
- 70-80 °C (10 min, 59% activity remaining at normal pressure, 80% activity at 300 MPa, inactivation at 80°C); Brassica nigra [Okunade 2015]
- 80 °C (purified recombinant TGG2, 20 min, 50% activity remaining); Carica papaya [Wang 2009]
- 95 °C (purified native enzyme, 10 min, pH 6.0, inactivation); Lepidium latifolium [Bhat 2015]
- 95 °C (purified recombinant enzyme, 10 min, pH 5.8, inactivation); Arabidopsis thaliana [Zhou 2012]

Stability:
- extrinsic factors, during postharvest and food processing such as pH, temperature, and pressure; Sinapis alba [Martinez-Ballesta 2015]
- good static and operational stability after immobilization on gamma-alumina; Sinapis alba [Iori 1988]
- low correlation levels (R2) between the glucosinolates (Gls) and myrosinase (MYR) activity of 0.57, 0.28 and 0.39 for the refrigeration, shade and sun exposure treatments are obtained. The cooking regimes tested, i.e. boiling, microwaving, and baking, totally inactivate MYR without affecting the Gls content; Tropaeolum tuberosum [Campos 2019]
- some loss of activity upon freezing; Brevicoryne brassicae [Pontoppidan 2001]
- the enzyme is heat and pressure sensitive; Brassica oleracea var. italica [Bhat 2019]
- the enzyme is quite pressure stable, as its activity is retained after pressure treatment up to 600 MPa combined with temperatures up to 60°C. At low pressures there is an antagonistic effect between pressure and thermal treatment, since the activity of the enzyme is retained after treatment at 70°C up to 300 MPa; Sinapis alba [van Eylen 2006]
- the enzyme is stable only in presence of 2-mercapethanol and ascorbic acid; Aspergillus niger [Bhat 2019]
- the enzyme is temperature sensitive but quite pressure stable; Sinapis alba [Bhat 2019]
- the extent of enzyme inactivation increases with pressure (600-800 MPa) and temperature (30-70°C) for all the mustard seeds. At combinations of lower pressures (200-400 MPa) and high temperatures (60-80°C), there is less inactivation. For example, application of 300 MPa and 70°C for 10 min retains 20%, 80% and 65% activity in yellow, black and brown mustard, respectively, whereas the corresponding activity retentions when applying only heat (70°C, 10 min) are 0%, 59% and 35%. Thus, application of moderate pressures (200-400 MPa) can potentially be used to retain myrosinase activity needed for subsequent glucosinolate hydrolysis; Sinapis alba, Brassica nigra, Brassica juncea var. juncea [Okunade 2015]
- the high enzyme immobilization yield into Ca-polygalacturonate and its activity preservation under different conditions suggest that the enzyme released by plants at root level can be entrapped in root mucigel in order to preserve its activity. Enzyme activity preservation in the gel is high, being 95% of the initial activity after two months; Sinapis alba [Braschi 2011]
- there is 84.14% of myrosinase activity retained at 45°C and 22 MPa for 60 min, while only 1% of myrosinase activity remains at 22 MPa and 65°C for 5 min. As the pressure increases from 8 to 22 MPa at 55°C for 60 min, the relative residual activity is significantly reduced from 37.04 to 18.18%; Sinapis alba [Yang 2011]
- unstable after extraction from mycelium, considerably inactivated during dialysis and precipitation process with ammonium sulfate, stabilized by 10 mM 2-mercaptoethanol and 1 mM ascorbic acid; Aspergillus niger [Ohtsuru 1973b]
- Zn2+ stabilizes the enzyme structure, the myrosinase structure also has a substantial number of salt bridges and hydrogen bonds between charged and neutral atoms that confers additional stability to the enzyme. The activity of myrosinase is influenced by some intrinsic and; Sinapis alba [Martinez-Ballesta 2015]

Storage:
- 4°C, stable for more than 6 months; Brevicoryne brassicae [Pontoppidan 2001]
- 4°C, stable for several months; Brassica napus [Haertel 2002]
- 81% decreased sulforaphene concentration and 40% reduced myrosinase activity of radish root during cold storage at 0°C for 4 months; Raphanus sativus [Lim 2015]

Oxidation stability:
- photooxidation by methylene blue; Sinapis sp. [Ohtsuru 1973c]

Crystal structure:
- crystal structure of recombinant enzyme at 1.1 A; Brevicoryne brassicae [Husebye 2005]
- native myrosinase and stable glycosyl-enzyme intermediate; Sinapis alba [Burmeister 1997]
- purified enzyme in 20 mM HEPES, pH 6.5, 150 mM NaCl, and 0.02 mM ZnSO4, X-ray diffraction structure determination and analysis at 1.6 A resolution; Sinapis alba [Besle 2010]

Cloning:
- DNA and amino acid sequence determination and analysis; Brassica oleracea var. italica [Roman 2018]
- DNA and amino acid sequence determination and analysis, combining proteomics and transcriptomics analysis, phylogenetic analysis; Phyllotreta striolata [Beran 2014]
- expressed in Pichia pastoris; Carica papaya [Nong 2010]
- expression and secretion by Pichia pastoris; Brassica napus [Haertel 2002]
- expression in Sf9 cell; Armoracia rusticana [Li 2007]
- expression of myrosinase MYR1 in Saccharomyces cerevisiae. The recombinant enzyme is enzymatically active which shows that the enzyme, which in plant is complex bound with myrosinase-binding proteins and myrosinase-associated proteins, is functional in its free form. Expression of the enzyme is transient and the growth of the yeast cells is significantly reduced during the period of expression of myrosinase; Brassica napus [Chen 1999]
- gene pTGG2, DNA and amino acid sequence determination and analysis, phylogenetic analysis, expression in Pichia pastoris; Carica papaya [Wang 2009]
- gene tgg1, exxpression of recombinant TGG1, sequence comparisons; Arabidopsis thaliana [Zhou 2012]
- gene tgg2, recombinant expression of TGG2, sequence comparisons; Arabidopsis thaliana [Zhou 2012]
- myrosinase is encoded by two different families of genes: MA and MB. The MA type myrosinases are encoded by approximately 4 genes, the MB type myrosinases are encoded by more than 10 genes; Brassica napus [Lenman 1993]
- myrosinases are encoded by a multigene family consisting of two subgroups. Cloning and sequencing of the two nuclear genes, Myr1.Mn1 and Myr2.Mn1, representing each of these two subgroups; Brassica napus [Thangstad 1993]
- overexpression of His-tagged root isozymes TGG4 and TGG5 and His-tagged leaf isozyme TGG1 in Pichia pastoris; Arabidopsis thaliana [Andersson 2009]
- overexpression of nitrile-specifier protein 2, NSP2, in transgenic Arabidopsis thaliana plants leading to increased nitrile production; Arabidopsis thaliana [Kissen 2009]
- phylogenetic analysis and tree, recombinant expression of wild-type and mutant enzymes; Arabidopsis thaliana [Nakano 2017]
- phylogenetic tree, recombinant overexpression of His6-tagged ArMy2 in Pichia pastoris; Armoracia rusticana [Loebers 2014]
- recombinant gene Myr1.Bn1, expressionin transgenic Brassica napus plants; Brassica napus [Borgen 2010]

References:
[Bones 1989] Bones, A.; Slupphaug, G. Purification, characterization and partial amino acid sequencing of beta-thioglucosidase from Brassica napus (1989), J. Plant Physiol., 134, 722-729.
[Iori 1988] Iori, R.; Leoni, O.; Palmieri, S. Immobilization of myrosinase (thioglucoside glycohydrolase EC 3.2.3.1) (1988), Biotechnol. Lett., 10, 575-578.
[Ohtsuru 1979a] Ohtsuru, M.; Kawatani, H. Studies on the myrosinase from Wasabia japonica: purification and some properties of Wasabi myrosinase (1979), Agric. Biol. Chem., 43, 2249-2255.
[Ohtsuru 1979b] Ohtsuru, M.; Hata, T. The interaction of L-ascorbic acid with the active center of myrosinase (1979), Biochim. Biophys. Acta, 567, 384-391.
[Tani 1974a] Tani, N.; Ohtsuru, M.; Hata, T. Purification and general characteristics of bacterial myrosinase produced by Enterobacter cloacae (1974), Agric. Biol. Chem., 38, 1623-1630.
[Ohtsuru 1973a] Ohtsuru, M.; Hata, T. General characterization of the intracellular myrosinase from Aspergillus niger (1973), Agric. Biol. Chem., 37, 2543-2548.
[Bjoerkman 1973] Bjoerkman, R.; Loennerdal, B. Studies on myrosinases. III. Enzymatic properties of myrosinases from Sinapis alba and Brassica napus seeds (1973), Biochim. Biophys. Acta, 327, 121-131.
[Ohtsuru 1973b] Ohtsuru, M.; Tsuruo, I.; Hata, T. The production and stability of intracellular myrosinase from Aspergillus niger (1973), Agric. Biol. Chem., 37, 967-971.
[Ohtsuru 1973c] Ohtsuru, M.; Hata, T. Studies on the functional groups of plant myrosinase (1973), Agric. Biol. Chem., 37, 269-275.
[Henderson 1972] Henderson, H.M.; McEwen, T.J. Effect of ascorbic acid on thioglucosidases from different crucifers (1972), Phytochemistry, 11, 3127-3133.
[Ohtsuru 1969a] Ohtsuru, M.; Tsuruo, I.; Hata, T. Studies on fungous myrosinase. Part I. Production, purification and some characteristics (1969), Agric. Biol. Chem., 33, 1309-1314.
[Bones 1996] Bones, A.M.; Rossiter, J.T. The myrosinase-glucosinolate system, its organisation and biochemistry (1996), Physiol. Plant., 97, 194-208.
[Jwanny 1995] Jwanny, E.W.; El-Sayed, S.T.; Rashad, M.M.; Mahmoud, A.E.; Abdallah, N.M. Myrosinase from roots of Raphanus sativus (1995), Phytochemistry, 39, 1301-1303.
[Lenman 1993] Lenman, M.; Falk, A.; Xue, J.; Rask, L. Characterization of a Brassica napus myrosinase pseudogene: myrosinases are members of the BGA family of beta-glycosidases (1993), Plant Mol. Biol., 21, 463-474.
[Thangstad 1993] Thangstad, O.P.; Winge, P.; Husebye, H.; Bones, A. The myrosinase (thioglucoside glucohydrolase) gene family in brassicaceae (1993), Plant Mol. Biol., 23, 511-524.
[Chen 1999] Chen, S.; Halkier, B.A. Functional expression and characterization of the myrosinase MYR1 from Brassica napus in Saccharomyces cerevisiae (1999), Protein Expr. Purif., 17, 414-420.
[Yen 1993] Yen, G.C.; Wei, Q.K. Myrosinase activity and total glucosinolate content of cruciferous vegetables, and some properties of cabbage myrosinase in Taiwan (1993), J. Sci. Food Agric., 61, 471-475.
[Iori 1996] Iori, R.; Rollin, P.; Streicher, H.; Thiem, J.; Palmieri, S. The myrosinase-glucosinolate interaction mechanism studied using some synthetic competitive inhibitors (1996), FEBS Lett., 385, 87-90.
[Burmeister 1997] Burmeister, W.P.; Cottaz, S.; Driguez, H.; Iori, R.; Palmieri, S.; Henrissat, B. The crystal structures of Sinapis alba myrosinase and a covalent glycosyl-enzyme intermediate provide insight into the substrate recognition and active-site machinery of an S-glycosidase (1997), Structure, 5, 663-675.
[El-Sayed 1994] El-Sayed, S.T.; Jwanny, E.W. Glycosidases of turnip leaf tissues (1994), Appl. Biochem. Biotechnol., 49, 11-22.
[Butrindr 2004] Butrindr, B.; Niamsup, H.; Shank, L.; Rakariyatham, N. Myrosinase overproducing mutants of Aspergillus sp. NR463 (2004), Ann. Microbiol., 54, 493-501.
[Pontoppidan 2001] Pontoppidan, B.; Ekbom, B.; Eriksson, S.; Meijer, J. Purification and characterization of myrosinase from the cabbage aphid (Brevicoryne brassicae), a brassica herbivore (2001), Eur. J. Biochem., 268, 1041-1048.
[van Eylen 2006] van Eylen, D.; Indrawat, I.; Hendrickx, M.; Van Loey, A. Temperature and pressure stability of mustard seed (Sinapis alba L.) myrosinase (2006), Food Chem., 97, 263-271.
[Jones 2001] Jones, A.M.; Bridges, M.; Bones, A.M.; Cole, R.; Rossiter, J.T. Purification and characterisation of a non-plant myrosinase from the cabbage aphid Brevicoryne brassicae (L.) (2001), Insect Biochem. Mol. Biol., 31, 1-5.
[Husebye 2005] Husebye, H.; Arzt, S.; Burmeister, W.P.; Haertel, F.V.; Brandt, A.; Rossiter, J.T.; Bones, A.M. Crystal structure at 1.1 Angstroms resolution of an insect myrosinase from Brevicoryne brassicae shows its close relationship to beta-glucosidases (2005), Insect Biochem. Mol. Biol., 35, 1311-1320.
[Finiguerra 2001] Finiguerra, M.G.; Iori, R.; Palmieri, S. Soluble and total myrosinase activity in defatted Crambe abyssinica meal (2001), J. Agric. Food Chem., 49, 840-845.
[Bernardi 2003] Bernardi, R.; Finiguerra, M.G.; Rossi, A.A.; Palmieri, S. Isolation and biochemical characterization of a basic myrosinase from ripe Crambe abyssinica seeds, highly specific for epi-progoitrin (2003), J. Agric. Food Chem., 51, 2737-2744.
[Ludikhuyze 2000] Ludikhuyze, L.; Rodrigo, L.; Hendrickx, M. The activity of myrosinase from broccoli (Brassica oleracea L. cv. Italica): influence of intrinsic and extrinsic factors (2000), J. Food Prot., 63, 400-403.
[Haertel 2002] Haertel, F.V.; Brandt, A. Characterization of a Brassica napus myrosinase expressed and secreted by Pichia pastoris (2002), Protein Expr. Purif., 24, 221-226.
[Van Eylen 2007] Van Eylen, D.; Oey, I.; Hendrickx, M.; Van Loey, A. Kinetics of the stability of broccoli (Brassica oleracea Cv. Italica) myrosinase and isothiocyanates in broccoli juice during pressure/temperature treatments (2007), J. Agric. Food Chem., 55, 2163-2170.
[Bellostas 2007] Bellostas, N.; Petersen, I.L.; Sorensen, J.C.; Sorensen, H. A fast and gentle method for the isolation of myrosinase complexes from Brassicaceous seeds (2007), J. Biochem. Biophys. Methods, 70, 918-925.
[Li 2007] Li, X.; Wen, Z.; Bohnert, H.J.; Schuler, M.A.; Kushad, M.M. Myrosinase in horseradish (Armoracia rusticana) root: Isolation of a full-length cDNA and its heterologous expression in Spodoptera frugiperda insect cells (2007), Plant Sci., 172, 1095-1102.
[Besle 2010] Besle, A.; Brazzolotto, X.; Tatibouet, A.; Cerniauskaite, D.; Gallienne, E.; Rollin, P.; Burmeister, W.P. A micromolar O-sulfated thiohydroximate inhibitor bound to plant myrosinase (2010), Acta Crystallogr. Sect. F, 66, 152-155.
[Kissen 2009] Kissen, R.; Bones, A.M. Nitrile-specifier proteins involved in glucosinolate hydrolysis in Arabidopsis thaliana (2009), J. Biol. Chem., 284, 12057-12070.
[Borgen 2010] Borgen, B.H.; Thangstad, O.P.; Ahuja, I.; Rossiter, J.T.; Bones, A.M. Removing the mustard oil bomb from seeds: transgenic ablation of myrosin cells in oilseed rape (Brassica napus) produces MINELESS seeds (2010), J. Exp. Bot., 61, 1683-1697.
[Pang 2009] Pang, Q.; Chen, S.; Li, L.; Yan, X. Characterization of glucosinolate--myrosinase system in developing salt cress Thellungiella halophila (2009), Physiol. Plant., 136, 1-9.
[Andersson 2009] Andersson, D.; Chakrabarty, R.; Bejai, S.; Zhang, J.; Rask, L.; Meijer, J. Myrosinases from root and leaves of Arabidopsis thaliana have different catalytic properties (2009), Phytochemistry, 70, 1345-1354.
[Wang 2009] Wang, M.; Li, D.; Sun, X.; Zhu, Y.; Nong, H.; Zhang, J. Characterization of a root-specific ?-thioglucoside glucohydrolase gene in Carica papaya and its recombinant protein expressed in Pichia pastoris (2009), Plant Sci., 177, 716-723.
[Yang 2011] Yang, Y.; Liao, X.; Hu, X.; Zhang, Y.; Chen, F.; Wu, J. The contribution of high pressure carbon dioxide in the inactivation kinetics and structural alteration of myrosinase (2011), Int. J. Food Sci. Technol., 46, 1545-1553.
[Nong 2010] Nong, H.; Zhang, J.M.; Li, D.Q.; Wang, M.; Sun, X.P.; Zhu, Y.J.; Meijer, J.; Wang, Q.H. Characterization of a novel beta-thioglucosidase CpTGG1 in Carica papaya and its substrate-dependent and ascorbic acid-independent O-beta-glucosidase activity (2010), J. Integr. Plant Biol., 52, 879-890.
[Braschi 2011] Braschi, I.; Leoni, O.; Cinti, S.; Palmieri, S.; Gessa, C. Activity of myrosinase from Sinapis alba seeds immobilized into Ca-polygalacturonate as a simplified model of soil-root interface mucigel (2011), Plant Soil, 339, 209-218.
[Oliviero 2014] Oliviero, T.; Verkerk, R.; Van Boekel, M.A.; Dekker, M. Effect of water content and temperature on inactivation kinetics of myrosinase in broccoli (Brassica oleracea var. italica) (2014), Food Chem., 163, 197-201.
[Mahn 2014] Mahn, A.; Angulo, A.; Cabanas, F. Purification and characterization of broccoli (Brassica oleracea var. italica) myrosinase (beta-thioglucosidase glucohydrolase) (2014), J. Agric. Food Chem., 62, 11666-11671.
[Dosz 2014] Dosz, E.B.; Ku, K.M.; Juvik, J.A.; Jeffery, E.H. Total myrosinase activity estimates in brassica vegetable produce (2014), J. Agric. Food Chem., 62, 8094-8100.
[Loebers 2014] Loebers, A.; Mueller-Uri, F.; Kreis, W. A young root-specific gene (ArMY2) from horseradish encoding a MYR II myrosinase with kinetic preference for the root-specific glucosinolate gluconasturtiin (2014), Phytochemistry, 99, 26-35.
[Zhou 2012] Zhou, C.; Tokuhisa, J.G.; Bevan, D.R.; Esen, A. Properties of beta-thioglucoside hydrolases (TGG1 and TGG2) from leaves of Arabidopsis thaliana (2012), Plant Sci., 191-192, 82-92.
[Lim 2015] Lim, S.; Lee, E.; Kim, J. Decreased sulforaphene concentration and reduced myrosinase activity of radish (Raphanus sativus L.) root during cold storage (2015), Postharvest Biol. Technol., 100, 219-225.
[Beran 2014] Beran, F.; Pauchet, Y.; Kunert, G.; Reichelt, M.; Wielsch, N.; Vogel, H.; Reinecke, A.; Svatos, A.; Mewis, I.; Schmid, D.; Ramasamy, S.; Ulrichs, C.; Hansson, B.S.; Gershenzon, J.; Heckel, D.G. Phyllotreta striolata flea beetles use host plant defense compounds to create their own glucosinolate-myrosinase system (2014), Proc. Natl. Acad. Sci. USA, 111, 7349-7354.
[Bhat 2019] Bhat, R.; Vyas, D. Myrosinase insights on structural, catalytic, regulatory, and environmental interactions (2019), Crit. Rev. Biotechnol., 39, 508-523 .
[Okunade 2015] Okunade, O.A.; Ghawi, S.K.; Methven, L.; Niranjan, K. Thermal and pressure stability of myrosinase enzymes from black mustard (Brassica nigra L. W.D.J. Koch. var. nigra), brown mustard (Brassica juncea L. Czern. var. juncea) and yellow mustard (Sinapsis alba L. subsp. maire) seeds (2015), Food Chem., 187, 485-490 .
[Wang 2018] Wang, J.; Barba, F.J.; Soerensen, J.C.; Frandsen, H.B.; S?rensen, S.; Olsen, K.; Orlien, V. High pressure effects on myrosinase activity and glucosinolate preservation in seedlings of Brussels sprouts (2018), Food Chem., 245, 1212-1217 .
[Roman 2018] Roman, J.; Castillo, A.; Cottet, L.; Mahn, A. Kinetic and structural study of broccoli myrosinase and its interaction with different glucosinolates (2018), Food Chem., 254, 87-94 .
[Wang 2015] Wang, Z.; Yang, R.; Guo, L.; Fang, M.; Zhou, Y.; Gu, Z. Effects of abscisic acid on glucosinolate content, isothiocyanate formation and myrosinase activity in cabbage sprouts (2015), Int. J. Food Sci. Technol., 50, 1839-1846 .
[Campos 2019] Campos, D.; Aguilar-Galvez, A.; Garcixada-Rios, D.; Chirinos, R.; Limaymanta, E.; Pedreschi, R. Postharvest storage and cooking techniques affect the stability of glucosinolates and myrosinase activity of Andean mashua tubers (Tropaeolum tuberosum) (2019), Int. J. Food Sci. Technol., 54, 2387-2395 .
[Bhat 2015] Bhat, R.; Kaur, T.; Khajuria, M.; Vyas, R.; Vyas, D. Purification and characterization of a novel redox-regulated isoform of myrosinase (beta-thioglucoside glucohydrolase) from Lepidium latifolium L. (2015), J. Agric. Food Chem., 63, 10218-10226 .
[Wade 2015b] Wade, K.; Ito, Y.; Ramarathnam, A.; Holtzclaw, W.; Faheya, J. Purification of active myrosinase from plants by aqueous two-phase counter-current chromatography (2015), Phytochem. Anal., 26, 47-53 .
[Martinez-Ballesta 2015] Martinez-Ballesta, M.; Carvajal, M. Myrosinase in Brassicaceae the most important issue for glucosinolate turnover and food quality (2015), Phytochem. Rev., 14, 1045-1051 .
[Nakano 2017] Nakano, R.T.; Pislewska-Bednarek, M.; Yamada, K.; Edger, P.P.; Miyahara, M.; Kondo, M.; Boettcher, C.; Mori, M.; Nishimura, M.; Schulze-Lefert, P.; Hara-Nishimura, I.; Bednarek, P. PYK10 myrosinase reveals a functional coordination between endoplasmic reticulum bodies and glucosinolates in Arabidopsis thaliana (2017), Plant J., 89, 204-220 .